RUNX2-I is an early regulator of epithelial-mesenchymal cell transition in the chick embryo
RUNX2-I is an early regulator of epithelial-mesenchymal cell transition in the chick embryo. Andre L.P. Tavares, et al. Dev Dyn. ;247(3):542-554. PMC5736463, F7

In the chick heart AVC, TGFβ2 binds to TBRIII expressed by endothelial cells. This signaling pathway through pSMAD2/3 turns on the expression of RUNX2-I and SNAI2 (), two factors required for EMT activation. RUNX2-I induces the expression of EMT-related transcription factors and VEGF receptors independently of SNAI2 with the exception of ZEB1 and ZEB2. Expression of these molecules is followed by delamination of endothelial cells and expression of αSMA and POSTN.

Automatic matches of the figure's words to Homo sapiens gene names (unchecked): SNAI1, TWIST1, POSTN, TGFB2, ZEB2, ZEB1, SNAI2
